Pathway figure: Mechanism of adiponectin stimulation of peroxisome proliferator‐activated receptor‐G coactivator 1A (PGC‐1A)‐dependent signalling
Paper: Does adiponectin mimic exercise?. Wataru Ogawa, et al. J Diabetes Investig. 2010 Dec 3;1(6):239-241. PMC4014886, Figure 1

Caption: Mechanism of adiponectin stimulation of peroxisome proliferator‐activated receptor‐γ coactivator 1α (PGC‐1α)‐dependent signalling. The interaction of adiponectin with its receptor AdipoR1 triggers Ca2+ influx in skeletal muscle. The increase in the cytosolic Ca2+ concentration activates the calmodulin‐dependent protein kinase kinase β (CaMKKβ)–CaMK pathway, which in turn upregulates the abundance of PGC‐1α. CaMKKβ also contributes to the activation of adenosine monophosphate‐activated protein kinase (AMPK), which leads to an increase in the activity of PGC‐1α through SIRT1‐mediated deacetylation. The increase in the activity and the abundance of PGC‐1α contribute to the upregulation of mitochondria biogenesis and of insulin sensitivity. It is not known whether AdipoR1 requires a cofactor to trigger Ca2+ influx.
